MNXR148724: UDP-N-acetyl-D-galactosamine:glycoprotein-alpha-L-fucosyl-(1,2)-D-galactose 3-N-acetyl-D-galactosaminyltransferase

Reaction: UDP-N-acetyl-alpha-D-galactosamine + alpha-L-Fucosyl-(1->2)-D-galactosyl-R = UDP + an N-acetyl-alpha-D-galactosaminyl-(1->3)-[alpha-L-fucosyl-(1->2)]-beta-D-galactosyl derivative
Not balanced or not checked.
Compounds:
- UDP-N-acetyl-alpha-D-galactosamine (MNXM1100890; chebi:67138), C17H25N3O17P2, charge -2, SMILES CC(=O)N[C@H]1[C@@H](OP(=O)([O-])OP(=O)([O-])OC[C@H]2O[C@@H](N3C=CC(=O)NC3=O)[C@H](O)[C@@H]2O)O[C@H](CO)[C@H](O)[C@@H]1O
- alpha-L-Fucosyl-(1->2)-D-galactosyl-R (MNXM732227; seedM:cpd02833), C12H21O10*, charge 0, SMILES [*]O[C@@H]1O[C@H](CO)[C@H](O)[C@H](O)[C@H]1O[C@@H]1O[C@@H](C)[C@@H](O)[C@@H](O)[C@@H]1O
- UDP (MNXM1102128; chebi:58223), C9H11N2O12P2, charge -3, SMILES O=C1C=CN([C@@H]2O[C@H](COP(=O)([O-])OP(=O)([O-])[O-])[C@@H](O)[C@H]2O)C(=O)N1
- an N-acetyl-alpha-D-galactosaminyl-(1->3)-[alpha-L-fucosyl-(1->2)]-beta-D-galactosyl derivative (MNXM7402; chebi:140559), C20H34NO15*, charge 0, SMILES [*]O[C@@H]1O[C@H](CO)[C@H](O)[C@H](O[C@H]2O[C@H](CO)[C@H](O)[C@H](O)[C@H]2NC(C)=O)[C@H]1O[C@@H]1O[C@@H](C)[C@@H](O)[C@@H](O)[C@@H]1O
EC numbers: 2.4.1.40 (glycoprotein-fucosylgalactoside alpha-N-acetylgalactosaminyltransferase)

The same reaction in each source database:
- ModelSEED rxn03059 (UDP-N-acetyl-D-galactosamine:glycoprotein-alpha-L-fucosyl-(1,2)-D-galactose 3-N-acetyl-D-galactosaminyltransferase; R04423; UDP-N-acetyl-D-galactosamine:glycoprotein-alpha-L-fucosyl-(1,2)-D-; galactose 3-N-acetyl-D-galactosaminyltransferase): UDP-N-acetyl-D-galactosamine + alpha-L-Fucosyl-(1->2)-D-galactosyl-R = UDP + N-Acetyl-alpha-D-galactosaminyl-(1,3)-[alpha-L-fucosyl-(1,2)]-D- galactoside
- ModelSEED rxn43995: alpha-L-Fucosyl-(1->2)-D-galactosyl-R + UDP-GalNAc = UDP + N-Acetyl-alpha-D-galactosaminyl-(1,3)-[alpha-L-fucosyl-(1,2)]-D- galactoside
